Regulated entity: KIF3A
Type: protein
Organism: Homo sapiens
Identifier: Q9Y496
Protein name: Kinesin-like protein KIF3A

Curated causal relations that act on it:
AP3B1 (AP-3 complex subunit beta-1) up-regulates the activity of KIF3A by binding.
  Evidence (PMID 19934039; Mus musculus, MEF cell): Here, we show that the beta subunit of AP-3, a clathrin-associated protein complex required for HIV-1 release, is a target of IP(7)-mediated pyrophosphorylation. We have identified Kif3A, a motor protein of the kinesin superfamily, as an AP3B1-binding partner and demonstrate that Kif3A, like the AP-3 complex, is involved in an intracellular process required for HIV-1 Gag release.

ARRB1 (Beta-arrestin-1) up-regulates KIF3A by binding.
  Evidence (PMID 18497258; Homo sapiens): Kif3a is essential for shh-mediated signaling in mammalian systems (5), and we identified kif3a as a arr1 binding partner in a proteomics screen (18). To test whether arrs, smo, and kif3a might work in concert.

ARRB2 (Beta-arrestin-2) up-regulates KIF3A by binding.
  Evidence (PMID 16908539; Homo sapiens): We demonstrate that _-arrestins mediate the activity-dependent interaction of smo and the kinesin motor protein kif3a.
  Evidence (PMID 23074268; Homo sapiens): Betaarrestin 2 was subsequentialy shown to bridge smo to the kinestesin motor kif3 to promote ciliary accumulation of smo in mammalian cells